Curated chemical-gene interactions, Comparative Toxicogenomics Database
Organism: Homo sapiens

The compound results in increased activity of protein:
- CHRNA7 (PMID 39393466)

The compound results in increased activity of protein mutant form:
- CHRNA7 (PMID 39393466)

Compound: sulfoxaflor (MeSH C560328)
